An enzyme

Reaction:
  S-adenosyl-L-methionine + a [histone H3]-L-lysine4 = S-adenosyl-L-homocysteine + a [histone H3]-N6-methyl-L-lysine4

Reactions in KEGG:
  Protein lysine + S-Adenosyl-L-methionine <=> Protein N6-methyl-L-lysine + S-Adenosyl-L-homocysteine (R03875)

Substrates:
  S-adenosyl-L-methionine; [histone H3]-L-lysine4

Products:
  S-adenosyl-L-homocysteine; [histone H3]-N6-methyl-L-lysine4

Pathways:
  Lysine degradation (map00310)
  Metabolic pathways (map01100)

This enzyme is [histone H3]-lysine4 N-methyltransferase.
EC 2.1.1.364
Class: Transferases > Transferring one-carbon groups > Methyltransferases
Systematic name: S-adenosyl-L-methionine:[histone H3]-L-lysine4 N6-methyltransferase
Also called: KMT7 (gene name); SETD7 (gene name); SET7/9 (gene name); KIAA1717 (gene name); KMT2A (gene name); KMT2B (gene name); KMT2C (gene name); KMT2D (gene name); KMT2F (gene name); KMT2G (gene name); MLL1 (gene name); MLL2 (gene name); MLL3 (gene name); MLL4 (gene name); SETD1A (gene name)

Comment:
  This entry describes enzymes that catalyse a single methylation of the L-lysine4 residue of histone H3 (H3K4), generating a monomethylated form. This modifications influence the binding of chromatin-associated proteins and result in gene activation or suppression. Some enzymes that catalyse this reaction continue to generate a dimethyated form, these enzymes are classified under EC 2.1.1.370, [histone H3]-lysine4 N-dimethyltransferase. Other enzymes continue to catalyse a third methylation, those are classified under EC 2.1.1.354, [histone H3]-lysine4 N-trimethyltransferase.

Orthologs:
  [histone H3]-lysine4 N-methyltransferase (SETD7, K11431): human SETD7
  SET domain-containing protein 4 (SETD4, K27277): human SETD4

History:
  EC 2.1.1.364 created 1976 as EC 2.1.1.43, modified 1982, modified 1983, part transferred 2020 to EC 2.1.1.354

References:
  Wang H et al. Purification and functional characterization of a histone H3-lysine 4-specific methyltransferase. Mol Cell 8:1207-17 (2001) PMID:11779497
  Nishioka K et al. Set9, a novel histone H3 methyltransferase that facilitates transcription by precluding histone tail modifications required for heterochromatin formation. Genes Dev 16:479-89 (2002) PMID:11850410
  Wilson JR et al. Crystal structure and functional analysis of the histone methyltransferase SET7/9. Cell 111:105-15 (2002) PMID:12372304
  Xiao B et al. Structure and catalytic mechanism of the human histone methyltransferase SET7/9. Nature 421:652-6 (2003) PMID:12540855
  Hu P and Zhang Y. Catalytic mechanism and product specificity of the histone lysine methyltransferase SET7/9: an ab initio QM/MM-FE study with multiple initial structures. J Am Chem Soc 128:1272-8 (2006) PMID:16433545
  Patel A et al. On the mechanism of multiple lysine methylation by the human mixed lineage leukemia protein-1 (MLL1) core complex. J Biol Chem 284:24242-56 (2009) PMID:19556245
  Shinsky SA et al. Biochemical reconstitution and phylogenetic comparison of human SET1 family core complexes involved in histone methylation. J Biol Chem 290:6361-75 (2015) PMID:25561738
